A compound

## Properties
  Formula: C36H38N4O8
  Exact mass: 654.2690
  Mol weight: 654.71

## Reactions
  Coproporphyrinogen III + 3 Oxygen <=> this compound + 3 Hydrogen peroxide (R04178, EC 1.3.3.15)
  Fe-coproporphyrin III + 2 H+ <=> this compound + Fe2+ (R11329, EC 4.99.1.9)

## Pathways
  Porphyrin metabolism (map00860)
  Metabolic pathways (map01100)
  Biosynthesis of secondary metabolites (map01110)
  Biosynthesis of cofactors (map01240)

## Modules
  Heme biosynthesis, bacteria, glutamyl-tRNA => this compound => heme (M00926)

Name of this compound: Coproporphyrin III
KEGG compound C05770

## Cross-references
  CAS: 14643-66-4
  PubChem: 8065
  NIKKAJI: J14.910A
